MNXR176575: RXN-13040.c

Reaction: NAD(P) (MNXM137) + 2-dehydro-3-deoxy-D-gluconate (MNXM440) = NAD(P)H (MNXM162231) + 5-dehydro-4-deoxy-D-glucuronate (MNXM729033)
Not balanced or not checked.
Compounds:
- NAD(P) (MNXM137; metacycM:NAD-P-OR-NOP), C21H25N7O14P2*, charge -1, SMILES [*]O[C@@H]1[C@H](O)[C@@H](COP(=O)([O-])OP(=O)([O-])OC[C@H]2O[C@@H]([N+]3=CC=CC(C(N)=O)=C3)[C@H](O)[C@@H]2O)O[C@H]1N1C=NC2=C(N)N=CN=C21
- 2-dehydro-3-deoxy-D-gluconate (MNXM440; chebi:57990), C6H9O6, charge -1, SMILES O=C([O-])C(=O)C[C@H](O)[C@H](O)CO
- NAD(P)H (MNXM162231; metacycM:NADH-P-OR-NOP), C21H26N7O14P2*, charge -2, SMILES [*]O[C@@H]1[C@H](O)[C@@H](COP(=O)([O-])OP(=O)([O-])OC[C@H]2O[C@@H](N3C=CCC(C(N)=O)=C3)[C@H](O)[C@@H]2O)O[C@H]1N1C=NC2=C1N=CN=C2N
- 5-dehydro-4-deoxy-D-glucuronate (MNXM729033; chebi:17117), C6H7O6, charge -1, SMILES O=C[C@H](O)[C@@H](O)CC(=O)C(=O)[O-]

The same reaction in each source database:
- ModelSEED rxn23338 (RXN-13040.c): H+ + 5-keto-4-deoxyuronate + NADH-P-OR-NOP = 2-keto-3-deoxygluconate + NAD-P-OR-NOP
